OR10G4 (Homo sapiens): relations recorded in Comparative Toxicogenomics Database
Gene-to-gene relations here were derived automatically, often by joining two papers through a shared chemical. They need not mean that one gene acts on the other.

OR10G4 is affected by CGP 52608 [PMID 28238834]; aflatoxin B1 [PMID 27153756]; benzo[a]pyrene [PMID 27901495]; paracetamol [PMID 22230336].
OR10G4 is in a complex with RORA.